# The Putative Mycobacterial Outer Membrane Porin, LprG (LprG; P27) Family (TC 9.B.138)

Transporter Classification Database family. Class 9: Incompletely Characterized Transport Systems; subclass 9.B: Putative transport proteins.

The P27-P55 (lprG-Rv1410c) operon is crucial for the survival of Mycobacterium tuberculosis during infection in mice. P55 encodes an MFS efflux pump (2.A.1.3.34) that has been shown to provide Mycobacterium smegmatis and Mycobacterium bovis BCG with resistance to several drugs, while P27 encodes a mannosylated lipoglycoprotein, previously described as an antigen that modulates the immune response against mycobacteria.

P27 and P55 function together through an efflux-pump mechanism. Deletion of the P27-P55 operon made M. tuberculosis susceptible to sodium dodecyl sulfate, suggesting that the lack of these proteins causes alterations in the cell wall permeability of the bacterium. Both P27 and P55 are required to restore wild type drug resistance phenotypes in the mutant (Bianco et al., 2011; Farrow and Rubin, 2008). LprG and LppX have been suggested to function as carriers of lipids, glycolipids or their derviatives in outer membrane biogenesis (Luthra et al., 2011).

MmpL (mycobacterial membrane protein large) proteins are integral membrane proteins that have been implicated in the biosynthesis and/or transport of mycobacterial cell wall lipids. Nisbett et al. 2023 examined the relationship between two lipid transport pathways associated with the proteins MmpL11 and LprG-Rv1410c. The lipoprotein LprG interacts with proteins involved in cell wall processes including MmpL11, which is required in biofilms for the surface localization of certain lipids. Nisbett et al. 2023 reported that deletion of mmpL11 (MSMEG_0241) or the lprG-rv1410c operon homologues (MSMEG_3070-3069 in Mycobacterium smegmatis) produced similar biofilm defects that were distinct from that of the previously reported mmpL11 transposon insertion mutant. Analysis of pellicle biofilms, bacterial growth, lipid profiles, and gene expression revealed that the biofilm phenotypes could not be directly explained by changes in the synthesis or localization of biofilm-related lipids or the expression of biofilm-related genes. Instead, the shared biofilm phenotype between ΔMSMEG_3070-3069 and ΔmmpL11 may be related to their modest growth defect.